# NsrR regulon

Organism: Sphingopyxis alaskensis RB2256
Source: RegPrecise 3
Regulator type: Transcription factor
Regulation mode: repressor
Size: 2 genes in 2 operons
Method: comparative genomics reconstruction; positions are relative to the first gene's start codon

Regulated operons:
- PF01152. Sites: TAAGTATATTATATATTGC at -77 (score 4.1); GAGGTATCTTATATACCAT at -34 (score 5.8). Genes: PF01152 (Sala_0535): Truncated hemoglobin.
- nsrR. Site: ATGGTATATAAGATACCTC at -66 (score 5.8). Genes: nsrR (Sala_0536): Nitrite-sensitive transcriptional repressor NsrR.

Biological process: Nitrosative stress response
Effector: Nitric oxide
Regulator family: Rrf2
Regulator locus tag: Sala_0536
Regulog: NsrR - Sphingomonadales
